Causal activity model. Organism: Homo sapiens.

1. protein tyrosine kinase activity, enabled by JAK2 [direct assay: PMID 8007942]
   input: BCAM [PMID 23160466]
   occurs in: cytoplasm [PMID 10502458]
   part of: cell adhesion [PMID 23160466]
   provides input for step 2 (LAMA5 receptor ligand activity) [direct assay: PMID 8007942]

2. receptor ligand activity, enabled by LAMA5 [direct assay: PMID 15975931]
   input: BCAM [PMID 15975931]
   occurs in: extracellular region [PMID 10964500]
   part of: cell adhesion [PMID 15975931]
   directly positively regulates (+) step 3 (BCAM laminin receptor activity) [direct assay: PMID 15975931]

3. laminin receptor activity, enabled by BCAM [direct assay: PMID 15975931]
   input: LAMA5 [PMID 15975931]
   occurs in: plasma membrane [PMID 31413112]
   part of: cell adhesion [PMID 15975931]

Gene products: BCAM, JAK2, LAMA5

Model: BCAM-LAMA5 pair role in cell adhesion (Human)